Selenocysteinyl-tRNA(Sec) biosynthesis in Nitrosopumilus maritimus (strain SCM1)

Class: Aminoacyl-tRNA biosynthesis

Sub-pathway: L-seryl-tRNA(Sec) from L-serine and tRNA(Sec)
Step 1 of 1: Serine--tRNA ligase, gene serS (Nmar_1511), UniProt A9A4V3, EC 6.1.1.11
  tRNA(Ser) + L-serine + ATP = L-seryl-tRNA(Ser) + AMP + diphosphate + H(+) [RHEA:12292]
  tRNA(Sec) + L-serine + ATP = L-seryl-tRNA(Sec) + AMP + diphosphate + H(+) [RHEA:42580]
  Location: Cytoplasm
  Evidence for the pathway: by sequence model
